asnovolin J (cpd39354) in ModelSEED biochemistry

formula C26H38O5, charge 0; SMILES COC(=O)[C@@H]1C(=O)C(C)=C2O[C@@]3(C[C@]2(C)[C@H]1C)[C@@H](C)CC[C@H]1C(C)(C)C(=O)CC[C@@]13C; InChIKey XKJJMXDQESYKLS-IGZQQFENSA-N

Synonyms: methyl (1'S,2'S,3aR,4S,4a'R,5S,8a'S)-2',3a,4,5',5',7,8a'-heptamethyl-6,6'-dioxo-3',3a,4,4',4a',5,5',6,6',7',8',8a'-dodecahydro-2'H,3H-spiro[[1]benzofuran-2,1'-naphthalene]-5-carboxylate

ChEBI 167683

Formed in:
- 2 H+ + Donor-H2 + chermesin D methyl ester <=> Sulfur-Acceptors + asnovolin J (rxn56232)
Consumed in:
- O2 + 2 H+ + Donor-H2 + asnovolin J <=> H2O + Sulfur-Acceptors + asnovolin A (rxn56228)